# GPR85
Organism: Homo sapiens
Protein name: Probable G protein-coupled receptor 85

Ligands in cell-cell communication lists:
1. (-)-Morphine: listed by MetaLinksDB; metabolite binding; score 382
2. 2-Arachidonyl Glycerol ether: listed by MetaLinksDB; metabolite binding; score 268; score 205
3. Acetaldehyde: listed by MetaLinksDB; metabolite binding; score 322
4. Adenosine: listed by MetaLinksDB; metabolite binding; score 237
5. Alfentanil: listed by MetaLinksDB; metabolite binding; score 273
6. Amitriptyline: listed by MetaLinksDB; metabolite binding; score 286
7. Amoxapine: listed by MetaLinksDB; metabolite binding; score 214
8. Amphetamine: listed by MetaLinksDB; metabolite binding; score 275
9. Anandamide: listed by MetaLinksDB; metabolite binding; score 211
10. CXCL14 (C-X-C motif chemokine 14): listed by ConnectomeDB2025; PMID 30204129
11. Carvedilol: listed by MetaLinksDB; metabolite binding; score 274
12. Chlorpromazine: listed by MetaLinksDB; metabolite binding; score 267
13. Ciprofloxacin: listed by MetaLinksDB; metabolite binding; score 282
14. Clenbuterol: listed by MetaLinksDB; metabolite binding; score 276
15. Cyclohexylamine: listed by MetaLinksDB; metabolite binding; score 307
16. D-Mannose: listed by MetaLinksDB; metabolite binding; score 322
17. Desipramine: listed by MetaLinksDB; metabolite binding; score 280
18. Dopamine: listed by MetaLinksDB; metabolite binding; score 341
19. Glycine: listed by MetaLinksDB; metabolite binding; score 283
20. Histamine: listed by MetaLinksDB; metabolite binding; score 374; metabolite activation
21. Norepinephrine: listed by MetaLinksDB; metabolite binding; score 408
22. Nortriptyline: listed by MetaLinksDB; metabolite binding; score 286
23. Oxymetazoline: listed by MetaLinksDB; metabolite binding; score 270
24. PA(16:0/16:0): listed by MetaLinksDB; metabolite binding; score 322
25. PE(16:0/16:0): listed by MetaLinksDB; metabolite binding; score 322
26. Palmitic acid: listed by MetaLinksDB; metabolite binding; score 467; metabolite activation
27. Polyoxyethylene 40 monostearate: listed by MetaLinksDB; metabolite binding; score 287
28. Prazosin: listed by MetaLinksDB; metabolite binding; score 366
29. Prostaglandin E1: listed by MetaLinksDB; metabolite binding; score 271
30. Prostaglandin E2: listed by MetaLinksDB; metabolite binding; score 309
31. Retinal: listed by MetaLinksDB; metabolite binding; score 322
32. Serotonin: listed by MetaLinksDB; metabolite binding; score 310
33. Tamsulosin: listed by MetaLinksDB; metabolite binding; score 325
34. Thioproperazine: listed by MetaLinksDB; metabolite binding; score 275
35. Thymidine: listed by MetaLinksDB; metabolite binding; score 205
36. Trazodone: listed by MetaLinksDB; metabolite binding; score 209
37. Trehalose: listed by MetaLinksDB; metabolite binding; score 322
38. Valsartan: listed by MetaLinksDB; metabolite binding; score 417; metabolite activation
39. beta-Ionone: listed by MetaLinksDB; metabolite binding; score 322